Curated chemical-gene interactions, Comparative Toxicogenomics Database
Organism: Homo sapiens

The compound binds to protein:
- ADRA1B, ADRA1D (PMID 8183249)
- ADRA1A (PMID 21544540)

Interactions in context:
- the compound inhibits the reaction [Prazosin binds to ADRA1A protein] (PMID 8196478)

Compound: alfuzosin (MeSH C047638)
